source.multivalued (SBML model, repository sybila/biodivine-boolean-models)

Drosophila DPP (TGF-beta homolog) signalling pathway is triggered by ligand-induced formation of heterotetrameric complexes consisting of two type II receptors and two type I receptors with intrinsic serine/threonine kinase activity. The type I receptor (SAX or TKV) is phosphorylated by the constitutively active type II receptor kinase (Punt). Consequently, the complex becomes active and phosphorylates the receptor-regulated Smads (R-Smads). Phosphorylated R-Smads (MAD and Smox) form complexes with a common-mediator Smad (Medea) and translocate into the nucleus, where they regulate the transcription of target genes in co-operation with other transcription factors (nejire, schnurri). DPP is a morphogen, i.e. a molecule distributed in a concentration gradient that elicits different cell fates as a function of its concentration, thereby organizing a series of cell types in a defined spatial array. In response to DPP gradient, cells adopt different fates. The establishment of dpp gradient involves the proteins SOG and TSG. These proteins together capture the DPP ligand and prevent its binding to the receptor (Punt). The heteromeric complex (SOG, DPP, TSG) then release the DPP ligand, a process involving the cleavage of SOG by Tolloid (a metalloprotease). Other TGF-beta signals, Glass-bottom-boa (GBB) and Screw (SCW), help DPP to potentiate cells to respond. SCW and GBB are never expressed together in the same region and affect different cells during:
i) early D/V patterning of the embryo and specification/differentiation of dorsal cells (if there is no screw, dpp alone is unable to establish the D/V pattern and embryo lack amnioserosa); ii) the development of adult structures such as the wing. GBB or SCW form heterodimeric complexes with DPP. These heterodimers can only signal through TKV, while SCW/SCW and GBB/GBB signals trough SAX, and DPP/DPP trough TKV and SAX. To model DPP signalling and the formation of the gradient, we have considered three different levels for the TKV receptor (0, 1, 2) and the MADMED effector (0, 1, 2). The regulatory graph also accounts for the potentiation of responding cells due to association of DPP and SCW, or of DPP and GBB. Activated by MADMED, DAD is a pathway inhibitor that can modulate the pathway activity from high to low signalling. DAD works by abrogating the phosphorylation of the MADMED complex by TKV or SAX, thus involving a negative circuit between DAD and the MADMED complex. In addition, BRK another inhibitor of the DPP pathway can block the transcription of dad. Our model reproduces the formation of the DPP signalling gradient and accounts for the role of the heterodimers signalling in cell potentiation. To simulate DPP signalling, we start from an initial state corresponding to non differentiated cell, that can receives high or low level of DPP signal. The use of ternary nodes enables us to account for differential effects of different DPP levels (gradient). The cells receiving high level expression display the hetero-dimers SCW/DPP or GBB/DPP and correspond to Tld expression area, which promotes DPP gradient formation. In presence of medium DPP, TSG and SOG but no TLD are initially needed to capture homo- or hetero-dimer, diminishing pathway signalling intensity (expression level 1 for TKV and MADMED). In presence of high pathway signalling, two situations occur: i) in cells potentiated by SCW: a sequestering complex (SOG/TSG/ DPP/SCW) will release the signalling molecule upon TLD clivage, in addition to normal DPP signalling. This leads to a higher signal transduction. ii) in cells potentiated by GBB, the situation is similar but involve a different heterodimer (GBB/DPP). These situations correspond to two different stable states with high TKV and MADMED (level 2), denoting that more receptors are required to enable a higher level of nuclear MADMED. We consider five different initial states: i) the first one corresponds to the absence of signalling, i.e. absence of DPP; ii) the second one corresponds to medium signalling, characterized by the presence of Dpp at level 1 and of SCW; iii) the third one corresponds to medium signalling, characterized by the presence of Dpp at level 1 and of GBB); iv) the fourth one corresponds to the presence of DPP at level 2 and of SCW; v) the last one corresponds to the presence of DPP at level 2 and of GBB. These set of initial states enable the simulation of five situations. No signalling, two medium and two high signalling that characterize the behavior of the pathway. The stable state obtained with the no signalling simulation shows the absence of binding of the ligands to the receptors TKV and Punt (level of expression 0) and the non activation of target nodes. These medium signals simulations in presence of DPP, show the activation of the receptors (level of expression 1) and subsequent signalling cascade leading to the activation of pathway's targets. These medium signal are defined by the level of expression 1 for DPP, MADMED and TKV while in the high signalling sets, these nodes are expressed at level 2. The node Tkv is multi-valued because the high signalling is characterized by the binding of hetero dimers (DPP/SCW or DPP/GBB) signalling through TKV. Note that GBB and SCW don't have the same expression pattern.


Species
- screw: symbol Scw; levels 0-1; fixed. Screw (SCW) potentiates DPP signaling during early D/V patterning of the embryo (Arora et al., 1994). In the absence of SCW function, DPP alone is unable to establish two distinct thresholds at their normal position (dorsal ectoderm and amnioserosa) (Nguyen et al., 1998; Eldar et al., 2002).
- glass-bottom-boat: symbol Gbb; levels 0-1; fixed. Glass-bottom-boat (GBB) potentiates DPP signalling during the development of adult structures such as the wing (Chen et al., 1998; Khalsa et al., 1998; Haerry et al., 1998).
- Tolloid: symbol Tld; levels 0-1; fixed. tolloid (tld) transcripts are detected in precellular cleavage cycle 10 embryos in a broad dorsal-on/ventral-off pattern of expression. This temporal and spatial pattern is very similar to that seen for DPP. TLD encodes the Drosophila homolog of the vertebrate BMP-1 metalloprotease (Shimell et al., 1991). It may thus be involved in the activation of SCW through the cleaving of SOG, leading to release the heterodimer DPP/SCW by the SOG/DPP/SCW or Sog/DPP/SCW/TSG complexes.TLD cleavage is stimulated by DPP binding. (Aurora et al.,1994; Yu et al., 2000; Eldar et al., 2002).
- Short gastrulation: symbol Sog; levels 0-1. SOG (Short gastrulation) is a secreted factor generating an activity gradient of DPP involved in the specification of dorsal embryonic cell fates by preventing its interaction with TKV. SOG diffuses dorsally to transport and limit DPP activity by preventing ligand binding (Holley et al., 1996; Yu et al., 2000; Eldar et al., 2002).
- Decanpetaplegic: symbol Dpp; levels 0-2; fixed. Decapentaplegic (DPP) is the morphogen responsible of DV polarity (Ferguson et al., 1992). Its primary pattern is established in the dorsal ectoderm by repression in more ventral regions by Dorsal (Ray et al., 1991). DPP regulates target genes through two mechanisms: directly by activating gene expression, or indirectly by SHN-dependent repression of BRK (Yao et al., 2008). During embryonic development, DPP is essential for formation of the dorsal-ventral (D/V) axis (Wharton et al.,1993), the subdivision of the mesoderm into somatic versus visceral or cardiac components (Yu et al., 2000), the
- The Twisted Gastrulation: symbol Tsg; levels 0-1; fixed. TSG (Twisted-gastrulation) protein is a secreted protein required to specify the fate of the dorsal midline cells (Mason et al., 1997; Eldar et al., 2002). TSG participates in the formation of the gradient expression of DPP, by forming a complex with SOG, which sequesters DPP/DPP, DPP/SCW or DPP/GBB dimers.
- Thick-veins: symbol Tkv; levels 0-2. DPP signaling is initiated by binding of the ligand to a complex of the type I and type II serine/threonine kinase receptors, Thickveins (TKV) and Punt, respectively (Xu et al., 1998). Activated TKV phosphorylates the BMP-specific Smad Mothers against DPP (MAD), leading to its association with the co-Smad Medea (MED) and accumulation of the MADMED complex in the nucleus. Loss of TKV in the embryo and in imaginal discs mimics the loss of DPP function (Nellen et al., 1994; Terracol and Lengyel, 1994; Burke and Basler, 1996).
- Punt: levels 0-1; fixed. Punt is a transmembrane serine/threonine kinases type II receptor for DPP. Upon ligand binding, Punt phosphorylates the Type I receptor (TKV or SAX) by forming a heteromeric complex, leading to the phosphorylation of Smad proteins (Letsou et al., 1995; Yu et al., 2000).
- Sax: levels 0-1. Screw/Screw (SCW/SCW) dimer signals through SAX, while TKV is required for DPP/DPP and DPP/Screw dimers signalling (Nguyen et al. 1998, Eldar et al., 2002).
- Schnurrri: symbol Shn; levels 0-1; fixed. SHN encodes a large protein containing eight zinc fingers (Arora et al., 1995; Grieder et al., 1995; Staehling-Hampton et al., 1995). The C-terminal 600 amino of SHN, including zinc fingers six to eight, is sufficient to repress brk transcription in vivo upon DPP signaling (Muller et al., 2003). This repression is mediated by a SHN/MADMED (SMM) complex, which antagonizes transcriptional activation by binding to a GRCGNC(N5)GTCTG motif (Gao and Laughon, 2006; Gao et al., 2005; Muller et al., 2003; Pyrowolakis et al., 2004).
- Brinker: symbol Brk; levels 0-1. BRK (Brinker) plays essential roles in the regulation of most DPP targets. BRK binds to the enhancers of dpp target genes and functions as a constitutive repressor (Kirkpatrick et al., 2001; Rushlow et al., 2001; Saller and Bienz, 2001). This repression is controlled by a SHN/MADMED (SMM) complex that antagonizes transcriptional activation by binding to brinker regulatory regions (Gao and Laughon, 2006; Gao et al., 2005; Muller et al., 2003; Pyrowolakis et al., 2004). Thus, DPP regulates its target genes through two mechanisms: (I) directly by activating gene expression; (ii) indirectly by SHN
- Daugthers against Dpp: symbol Dad; levels 0-1. Daughters against DPP (DAD) is an I-Smad that exclusively inhibits DPP signaling mediated through MAD by blocking its phosphorylation by SAX and TKV. DAD interact with TKV and SAX physically to mediate its inhibition. (Kamiya et al., 2008)
- Mad/Med: symbol MadMed; levels 0-2. Activated TKV phosphorylates the mad (MP-specific Smad Mothers against DPP), leading to its association with MED (co-Smad Medea) and to the accumulation of the MADMED complex in the nucleus. MAD and MED-binding sites have been found in the promoters of many DPP responsive genes (Yao et al., 2008). All MED sites can also bind MAD, but some MAD sites do not bind MED sites (Xu et al., 1998).
- Nejire: symbol Nej; levels 0-1; fixed. Nejire (NEJ) is a transcriptional co-activator that is conserved in metazoans. It acts as a co-activator by bridging interactions between DNA- binding transcription factors and the basal transcription machinery and by affecting the access of factors to DNA through their intrinsic acetyltransferase (AT) activity (Lilja et al., 2003, 2007).
- Targets: levels 0-1. DPP targets include optomotor blind and spalt in the imaginal wing disc (Yu et al., 2000), as well as dorsocross, tinman, bagpipe and eve in the dorsal mesoderm during specification and diversification.

Logical rules
- Short gastrulation: level 1 if Tld = 0; otherwise 0
   inputs: Tolloid (inhibits)
- Thick-veins: level 1 if Scw = 0 and Gbb = 0 and Sog = 0 and Dpp = 1 and Tsg = 0 and Punt = 1 or Scw = 0 and Gbb = 1 and Sog = 0 and Dpp <= 1 and Tsg = 0 and Punt = 1 or Scw = 1 and Sog = 0 and Dpp <= 1 and Tsg = 0 and Punt = 1; level 2 if Scw = 0 and Gbb = 0 and Sog = 0 and Dpp = 2 and Tsg = 0 and Punt = 1 or Scw = 0 and Gbb = 1 and Sog = 0 and Dpp = 2 and Tsg = 0 and Punt = 1 or Scw = 1 and Sog = 0 and Dpp = 2 and Tsg = 0 and Punt = 1; otherwise 0
   inputs: screw (activates), glass-bottom-boat (activates), Short gastrulation (inhibits), Decanpetaplegic (activates), The Twisted Gastrulation (inhibits), Punt (activates)
- Sax: level 1 if Scw = 0 and Gbb = 0 and Sog = 0 and Dpp >= 1 and Punt = 1 or Scw = 0 and Gbb = 1 and Sog = 0 and Punt = 1 or Scw = 1 and Sog = 0 and Punt = 1; otherwise 0
   inputs: screw (activates), glass-bottom-boat (activates), Short gastrulation (inhibits), Decanpetaplegic (activates), Punt (activates)
- Brinker: level 1 if Shn = 0 and MadMed = 0; otherwise 0
   inputs: Schnurrri (inhibits), Mad/Med (inhibits)
- Daugthers against Dpp: level 1 if Brk = 0 and MadMed = 2; otherwise 0
   inputs: Brinker (inhibits), Mad/Med (activates)
- Mad/Med: level 1 if Tkv = 0 and Sax = 1 and Dad = 0 or Tkv = 1 and Dad = 0 or Tkv = 2 and Dad = 1; level 2 if Tkv = 2 and Dad = 0; otherwise 0
   inputs: Thick-veins (activates), Sax (activates), Daugthers against Dpp (inhibits)
- Targets: level 1 if Brk = 0 and MadMed >= 1 and Nej = 1; otherwise 0
   inputs: Brinker (inhibits), Mad/Med (activates), Nejire (activates)